CueR - Psychromonadaceae/Aeromonadales
Psychromonadaceae/Aeromonadales, RegPrecise 3

Biological process: Copper resistance
Effector: Copper ion, (Cu+)
Regulator family: MerR
Regulator type: Transcription factor
Regulation mode: activator (repressor)
Genomes: Moritella sp. PE36 (9 genes); Psychromonas sp. CNPT3 (6 genes); Psychromonas ingrahamii 37 (4 genes); Aeromonas hydrophila subsp. hydrophila ATCC 7966 (2 genes); Aeromonas salmonicida subsp. salmonicida A449 (2 genes); Tolumonas auensis DSM 9187 (3 genes)
Most common sites: CCCTTACAGTAAAGGTTAGGG, ACCTTCCCCTTAAGGTAAAGA, ACCTTACACTAAGGGTAAAGG, GGTTTACCTTAGCTGGAAGGT, ACCTTCCAGTTAGGGTAAAGG, ACCTTACCGTTAGGGGAGCTT

Regulated gene orthologs, most conserved first:
- copA (Copper-translocating P-type ATPase (EC 3.6.3.4)): 6 of 6 genomes (PE36_15557, PCNPT3_05574, Ping_1340, AHA_4222, ASA_0103, Tola_0589)
- cueR (Copper-responsive transcriptional regulator, MerR family): 6 of 6 genomes (PE36_15562, PCNPT3_05569, Ping_1339, AHA_4221, ASA_0104, Tola_0590)
- PCNPT3_11152 (hypothetical protein): 2 of 6 genomes (PE36_15789, PCNPT3_11152)
- cuzC (Heavy metal RND efflux outer membrane protein): 2 of 6 genomes (PE36_15784, PCNPT3_11147)
- cusB (Heavy metal RND efflux periplasmic protein): 2 of 6 genomes (PE36_15779, PCNPT3_11142)
- cusA (Heavy metal RND efflux inner membrane protein): 2 of 6 genomes (PE36_15774, PCNPT3_11137)
- copA2 (Copper-translocating P-type ATPase (EC 3.6.3.4)): 2 of 6 genomes (PE36_19605, Ping_1381)
- COG4633 (Putative cupredoxin): 2 of 6 genomes (PE36_19610, Ping_1382)
- copZ (Copper chaperone): 1 of 6 genomes (Tola_0588)
